Caption: Cx43's non‐canonical roles in regulating neurogenesis, mitochondrial function and extracellular vesicles (EVs) dynamics. (a) Cx43 intracellular carboxy‐tail plays a key role in regulating the proliferation and differentiation of neuronal progenitor cells. By interacting with the with Mitogen‑activated protein kinase (MAPK) cascades and extracellular signal‐regulated kinase 1/2 (ERK) signaling pathway, Cx43 modulates neural stem cells (NSCs) quiescence, thereby fostering neurogenesis. (b) In mitochondria, Cx43 is localized on the inner mitochondrial membrane (IMM), where it governs the flux of ions, including K+ and H+. Additionally, Cx43 facilitates Ca2+ transfer from the mitochondrial‐associated membranes (MAMs) to the mitochondria, enhancing ATP production and supporting mitochondrial function. (c) Cx43 hemichannels (HCs) are also located on EV membrane, where they can be transferred from donor to recipient cells, impacting cellular homeostasis. This process may lead to the formation of gap junctions (GJs) between EVs and recipient cells, or fusion of EVs containing pro‐inflammatory cytokines and Cx43 HCs with recipient cells. This fusion allows recipient cells to incorporate functional Cx43 HCs, enabling further cytokines release, thereby promoting neuroinflammation
Paper: Connexin 43 Role in Mitochondrial Transfer and Homeostasis in the Central Nervous System. Anna Gervasi, et al. J Cell Physiol. 2025 Aug 21;240(8). PMC12368938, F2
Pathway figure: Cx43's non‐canonical roles in regulating neurogenesis, mitochondrial function and extracellular vesicles (EVs) dynamics
